# OTUB1-RNF128-USP8 complex

Organism: Homo sapiens
Source: CORUM
Cell line: HEK293 cells
Purification: coimmunoprecipitation
Reference: PMID 14661020

Separate splice variants of the same gene, called otubain 1, serve as epistatic regulators to destabilize (otubain 1) or stabilize (otubain 1 ARF-1) autoubiquitinated GRAIL and thus control the outcome of T cell signaling and anergy induction. Otubain-1 (Q96FW1-1) is a long splice variant of OTUB1 and interacts with USP8. The short splice variant ARF-1 (Q96FW1-2) of OTUB1 does not interact with USP8 and not a member of OTUB1-RNF128-USP8 complex (PMID:14661020).

Subunits (3):
- OTUB1 (OTU deubiquitinase, ubiquitin aldehyde binding 1): Ubiquitin thioesterase OTUB1
- RNF128 (ring finger protein 128): E3 ubiquitin-protein ligase RNF128
- USP8 (ubiquitin specific peptidase 8): Ubiquitin carboxyl-terminal hydrolase 8

Synonyms: OTUB1-GRAIL-USP8 complex
Functions: regulation of T cell anergy
